Curated chemical-gene interactions, Comparative Toxicogenomics Database
Organism: Gallus gallus

The compound results in decreased expression of mRNA:
- ACTA1, ADAMTSL2, ANKIB1, ANPEP, ARHGAP31, ATP13A5, AVBD10, AVBD7, BCL6, BF1, BFSP1, CADPS, CAVIN4, CD74, CDH1, CDH19, CDON, CHD5, CHGA, CHGB, CHIR1AB2, CHRNA3, CHRNA7, CHRNB4, CLSTN3, CNKSR2, CNTFR, CNTN4, COL20A1, COL6A3, DBH, DDC, DEFB4A, DLG2, DOLK, DYSF, EEF1A2, EGR1, FAM20C, FNDC1, FNIP1, FRMPD3, GAL, GATA2, GCH1, GDF1, GGT7, GPR37L1, HBA1, HBAD, HBB, HIPK2, HK2, HPD, HSPB1, HSPB8, IL15, ISL1, ISLR2, ITIH5, KIF1A, KIF5C, KRT80, LAPTM5, LECT2, LRP1, LRRC55, LY75, LY86, MEGF11, MFAP5, MTCL1, MYH11, NELL2, NGEF, NHS, NPTX1, NR4A3, NRCAM, NRIP3, NYAP2, P2RX7, PALM, PAPPA2, PCBP3, PCSK2, PDE4B, PDE7B, PENK, PGR, PLCB4, PLVAP, PNMT, PTPRC, RAB26, RAI1, RASD1, RGN, RGS1, RGS18, RGS4, RGS5, RIMBP2, RIPOR1, ROBO1, ROBO2, S100A9, SATB2, SCG2, SCG5, SEMA3D, SLC18A1, SLC18A2, SLC35D3, SLC5A7, SNAP25, SNTB1, SOUL, SPATA13, SPIRE1, STMN3, SYNGR3, SYT1, SYT4, TAGLN, TAGLN3, TH, THSD7B, TP53I11, TSPO2, VWA5B2, XDH, ZC3H7B, ZFHX3 (PMID 27215404)

The compound results in increased expression of mRNA:
- AGPAT3, CCNO, CSTA, CYTL1, DOLK, GVIN1, HJURP, HOXB2, IRF4, KCNK12, LGSN, LRRC9, MRPS6, NUAK2, PTPRQ, PTTG1, RSPH3, SHROOM1, TOX2 (PMID 27215404)

The compound results in decreased expression of protein:
- DCX, ROBO1 (PMID 27215404)

Interactions in context:
- the compound inhibits the reaction [[hexyl 2,5-dichlorophenylphosphoroamidate co-treated with Copper Sulfate] results in increased hydrolysis of ALB protein] (PMID 34022193)

Compound: Zinc Sulfate (MeSH D019287)
